L-valine biosynthesis in Escherichia coli O17:K52:H18 (strain UMN026 / ExPEC)

Class: Amino-acid biosynthesis

Sub-pathway: L-valine from pyruvate
Step 2 of 4: Ketol-acid reductoisomerase (NADP(+)), gene ilvC (ECUMN_4300), UniProt B7NF81, EC 1.1.1.86
  (2R)-2,3-dihydroxy-3-methylbutanoate + NADP(+) = (2S)-2-acetolactate + NADPH + H(+) [RHEA:22068]
  (2R,3R)-2,3-dihydroxy-3-methylpentanoate + NADP(+) = (S)-2-ethyl-2-hydroxy-3-oxobutanoate + NADPH + H(+) [RHEA:13493]
  Cofactors: Mg(2+)
  Function: Involved in the biosynthesis of branched-chain amino acids (BCAA). Catalyzes an alkyl-migration followed by a ketol-acid reduction of (S)-2-acetolactate (S2AL) to yield (R)-2,3-dihydroxy-isovalerate. In the isomerase reaction, S2AL is rearranged via a Mg-dependent methyl migration to produce 3-hydroxy-3-methyl-2-ketobutyrate (HMKB). In the reductase reaction, this 2-ketoacid undergoes a metal-dependent reduction by NADPH to yield (R)-2,3-dihydroxy-isovalerate.
  Evidence for the pathway: by sequence model
Step 3 of 4: Dihydroxy-acid dehydratase, gene ilvD (ECUMN_4297), UniProt B7NF78, EC 4.2.1.9
  (2R)-2,3-dihydroxy-3-methylbutanoate => 3-methyl-2-oxobutanoate + H2O [RHEA:24809]
  (2R,3R)-2,3-dihydroxy-3-methylpentanoate => (S)-3-methyl-2-oxopentanoate + H2O [RHEA:27694]
  Cofactors: [2Fe-2S] cluster, Mg(2+)
  Function: Functions in the biosynthesis of branched-chain amino acids. Catalyzes the dehydration of (2R,3R)-2,3-dihydroxy-3-methylpentanoate (2,3-dihydroxy-3-methylvalerate) into 2-oxo-3-methylpentanoate (2-oxo-3-methylvalerate) and of (2R)-2,3-dihydroxy-3-methylbutanoate (2,3-dihydroxyisovalerate) into 2-oxo-3-methylbutanoate (2-oxoisovalerate), the penultimate precursor to L-isoleucine and L-valine, respectively.
  Evidence for the pathway: by sequence model
